Carns1 (MGI:MGI:2147595)
GO-CAM causal activity model. Organism: Mus musculus.

Annotated activities:
- Carns1 has ATP hydrolysis activity [PMID 20097752]
- Carns1 has carnosine synthase activity [PMID 24891507]
- Carns1 acts causally upstream of or within carnosine biosynthetic process [PMID 24891507]
Other statements:
- Carns1 has no recorded location [GO_REF:0000015]